# Tricetin
KEGG compound C10192
Also called: 5,7,3',4',5'-Pentahydroxyflavone

Properties
- Formula: C15H10O7
- Exact mass: 302.0427
- Mol weight: 302.23

Reactions
- Pentahydroxyflavanone + 2-Oxoglutarate + Oxygen <=> Tricetin + Succinate + CO2 + H2O (R06551, EC 1.14.20.5)
- 2 S-Adenosyl-L-methionine + Tricetin <=> 2 S-Adenosyl-L-homocysteine + Tricin (R09611, EC 2.1.1.175)
- S-Adenosyl-L-methionine + Tricetin <=> S-Adenosyl-L-homocysteine + 3'-O-Methyltricetin (R09612, EC 2.1.1.169, 2.1.1.175)
- 3 S-Adenosyl-L-methionine + Tricetin <=> 3 S-Adenosyl-L-homocysteine + 3',4',5'-O-Trimethyltricetin (R09679, EC 2.1.1.169)
- Luteolin + [Reduced NADPH---hemoprotein reductase] + Oxygen <=> Tricetin + [Oxidized NADPH---hemoprotein reductase] + H2O (R10260, EC 1.14.14.81, 1.14.13.88)

Pathways
- Flavonoid biosynthesis (map00941)

Classification
- Lipids > PK  Polyketides > PK12 Flavonoids > PK1211 Flavones and Flavonols
- Phytochemical compounds > Flavonoids > Flavonoids > Flavones

Cross-references
- CAS: 520-31-0
- PubChem: 12378
- LIPIDMAPS: LMPK12110847
- KNApSAcK: C00013328
- PDB-CCD: MYF[PDBj]
- NIKKAJI: J11.687D
